Pathway figure: Molecular network of downregulated genes in U373MG cells following exposure to ET-770, the compound 1a
Paper: Molecular network profiling of U373MG human glioblastoma cells following induction of apoptosis by novel marine-derived anti-cancer 1,2,3,4-tetrahydroisoquinoline alkaloids. Hiroko Tabunoki, et al. Cancer Cell Int. 2012;12:14-14. PMC3441782, F6
Candidate Homo sapiens genes, from OCR of the figure and alias matching: AR, BTC, JUN, SHE, POTEA, BAD
Candidate Mus musculus genes, from OCR of the figure and alias matching: Ar, Btc, Jun, tp, She, ap, tor, Bad

Caption: Molecular network of downregulated genes in U373MG cells following exposure to ET-770, the compound 1a. Entrez Gene IDs of 426 downregulated genes in U373MG cells following a 24 hour-exposure to the compound 1a were imported into the Functional Annotation tool of DAVID. The KEGG pathways closely related to the set of imported genes were identified. The ErbB (EGFR) signaling pathway (hsa04012), identified as the first-rank downregulated pathway (Table ), is shown, where downregulated genes are colored by blue.
